Pathway: lipoprotein biosynthesis (diacylglyceryl transfer)
Organism: Streptococcus pyogenes serotype M12 (strain MGAS2096)

Class: Protein modification

Member: Phosphatidylglycerol--prolipoprotein diacylglyceryl transferase, gene lgt (MGAS2096_Spy0497), UniProt Q1JCV9, EC 2.5.1.145
  L-cysteinyl-[prolipoprotein] + a 1,2-diacyl-sn-glycero-3-phospho-(1'-sn-glycerol) = an S-1,2-diacyl-sn-glyceryl-L-cysteinyl-[prolipoprotein] + sn-glycerol 1-phosphate + H(+) [RHEA:56712]
  Location: Cell membrane; Multi-pass membrane protein
  Function: Catalyzes the transfer of the diacylglyceryl group from phosphatidylglycerol to the sulfhydryl group of the N-terminal cysteine of a prolipoprotein, the first step in the formation of mature lipoproteins.
  Evidence for the pathway: by sequence model
